Reaction: (S)-3-Hydroxytetradecanoyl-CoA <-> H2O + trans-Tetradec-2-enoyl-CoA (SABIO-RK)
Pathways: Fatty acid elongation; Fatty acid metabolism; Metabolic pathways
KEGG Reaction: R04740
MetaNetX Reaction: MNXR153442
Rhea Reaction: 31174
MetaCyc Reaction: RXN-14273

Bos taurus: enoyl-CoA hydratase (EC 4.2.1.17), ECHS1 (Q58DM8). Source: Enoyl coenzyme A hydratase (crotonase). Catalytic properties of crotonase and its possible regulatory role in fatty acid oxidation (PMID 5057465).
  - trans-Tetradec-2-enoyl-CoA + H2O => (S)-3-Hydroxytetradecanoyl-CoA; rate law Michaelis-Menten; pH 7.5, 25 °C; Km(trans-Tetradec-2-enoyl-CoA) 0.00042 M, concentration(trans-Tetradec-2-enoyl-CoA) 0 to 0.0007 M, Vmax 83.33 mol s^-1 mol^-1, concentration(unknown compound) 2e-06 to 2e-05 mg/ml
Homo sapiens: enoyl-CoA hydratase (EC 4.2.1.17), ECHS1 (P30084). Source: Purification and properties of human D-3-hydroxyacyl-CoA dehydratase: medium-chain enoyl-CoA hydratase is D-3-hydroxyacyl-CoA dehydratase (PMID 8902629).
  - H2O + trans-Tetradec-2-enoyl-CoA => (S)-3-Hydroxytetradecanoyl-CoA; tissue liver; rate law Michaelis-Menten; pH 7.5, 30 °C; Vmax 0.002483 mol s^-1 g^-1, concentration(trans-Tetradec-2-enoyl-CoA) 0 to 0.0001 M, Km(trans-Tetradec-2-enoyl-CoA) 5e-06 M